Source: MetaCyc pathway diagram

Processes:
1. ser + L-homocysteine <=> H2O + L-cystathionine
   catalysed by: Cys4; cystathionine β-synthase (needs or is activated by PLP, hydroxylamine); cystathionine β-synthase (needs or is activated by PLP, heme c, SAM); CysK
2. L-cystathionine => cys + H+ + (2Z)-2-aminobut-2-enoate
   catalysed by: cystathionine γ-lyase (needs or is activated by PLP) (inhibited by Hg2+, Cd2+, p-chloromercuribenzoate, N-ethylmaleimide, Cu2+, trifluoroalanine, N-propargylglycine, 2-iodosobenzoate)
3. (2Z)-2-aminobut-2-enoate => 2-iminobutanoate
4. H2O + 2-iminobutanoate + H+ => 2-oxobutanoate + ammonium
   catalysed by: RidA

This is the pathway L-cysteine biosynthesis III (from L-homocysteine)

Identifier: HOMOCYSDEGR-PWY
